Reaction: NADH (MNXM10) + L-arabinono-1,4-lactone (MNXM1674) + H(+) (MNXM1) = aldehydo-L-arabinose (MNXM734859) + NAD(+) (MNXM8)
Mass and charge balanced.
Compounds:
- NADH (MNXM10; chebi:57945), C21H27N7O14P2, charge -2, SMILES NC(=O)C1=CN([C@@H]2O[C@H](COP(=O)([O-])OP(=O)([O-])OC[C@H]3O[C@@H](N4C=NC5=C4N=CN=C5N)[C@H](O)[C@@H]3O)[C@@H](O)[C@H]2O)C=CC1
- L-arabinono-1,4-lactone (MNXM1674; chebi:17100), C5H8O5, charge 0, SMILES O=C1O[C@@H](CO)[C@H](O)[C@H]1O
- H(+) (MNXM1; mnx:PROTON), H, charge 1, SMILES [H+]
- aldehydo-L-arabinose (MNXM734859; chebi:6182), C5H10O5, charge 0, SMILES O=C[C@H](O)[C@@H](O)[C@@H](O)CO
- NAD(+) (MNXM8; chebi:57540), C21H26N7O14P2, charge -1, SMILES NC(=O)C1=CC=C[N+]([C@@H]2O[C@H](COP(=O)([O-])OP(=O)([O-])OC[C@H]3O[C@@H](N4C=NC5=C4N=CN=C5N)[C@H](O)[C@@H]3O)[C@@H](O)[C@H]2O)=C1

The same reaction in each source database:
- SABIO-RK: NAD+ + L-Arabinose = NADH + H+ + L-Arabinono-1,4-lactone
- ModelSEED: NAD + L-ARABINOSE = NADH + H+ + L-Arabinono-1,4-lactone

Names: L-arabinose 1-dehydrogenase; L-ARABINOSE-1-DEHYDROGENASE-RXN.c; L-arabinose:NAD+ 1-oxidoreductase; D-xylose 1-dehydrogenase; L-arabinose 1-dehydrogenase [NAD(P)(+)]
EC numbers: 1.1.1.175 (D-xylose 1-dehydrogenase); 1.1.1.376 (L-arabinose 1-dehydrogenase [NAD(P)(+)]); 1.1.1.46 (L-arabinose 1-dehydrogenase)
Source identifiers: SABIO-RK 1856, ModelSEED rxn20002
MetaNetX MNXR175535
